dTDP-4-dehydrorhamnose reductase (rfbD, PA5162); also called dTDP-4-keto-L-rhamnose reductase, dTDP-6-deoxy-L-lyxo-4-hexulose reductase, dTDP-6-deoxy-L-mannose dehydrogenase, dTDP-L-rhamnose synthase

Organism: Pseudomonas aeruginosa PAO1
General function: Involved in dTDP-4-dehydrorhamnose reductase activity
Specific function: Catalyzes the reduction of dTDP-6-deoxy-L-lyxo-4- hexulose to yield dTDP-L-rhamnose. RmlD uses NADH and NADPH nearly equally well

Gene Ontology:
Function: binding; catalytic activity; dTDP-4-dehydrorhamnose reductase activity; oxidoreductase activity; oxidoreductase activity, acting on CH-OH group of donors; oxidoreductase activity, acting on the CH-OH group of donors, NAD or NADP as acceptor
Process: carbohydrate metabolic process; cellular polysaccharide biosynthetic process; extracellular polysaccharide biosynthetic process; metabolic process; polysaccharide biosynthetic process; polysaccharide metabolic process; primary metabolic process